Organism: Homo sapiens

Complexes listed under this subunit:
1. A0A4E0W6L3 x2, [this subunit] x2 [PDB; PDB:6sge]

Subunit: RHOB